Drug group: Serine protease inhibitor
KEGG drug group DG01990

Class:
- Blood modifier agent
- DG02016  Hemostatics
- DG02012  Antifibrinolytic

Members:
- Camostat
- D07606  Camostat (INN)
- D01766  Camostat mesilate (JP18)  <JP>
- Nafamostat
- D08240  Nafamostat (INN)
- D01670  Nafamostat mesylate (USAN); Nafamostat mesilate (JP18)  <JP>
- D11100  Sepimostat mesilate (JAN)
